Pathway figure: Activation and Function of Small GTPases Rho, Rac, and Cdc42 During Gastrulation
Paper: Activation and Function of Small GTPases Rho, Rac, and Cdc42 During Gastrulation. Courtney Mezzacappa, et al. Methods Mol Biol. ;839:119-131. PMC4414490, F1
Automatic matches of the figure's words to Homo sapiens gene names (unchecked): RAC1, RHOA, DAAM1, CDC42

Caption: Non-canonical Wnt signaling is defined as Wnt/Frizzled (Fz) initiated signaling independent of β-catenin transcriptional function. The Wnt signal is transduced through the Fz receptor, activating the assembly of different Dvl/effector complexes, ultimately leading to the activation of different pathways regulating the actin cytoskeleton and cell adhesion. A hallmark of non-canonical Wnt signaling is the activation of the small GTPases Rho and Rac. In turn, this activates Rho Kinase (Rock) and Jun N-terminal kinase (JNK), leading to the modulation of the cytoskeleton for cell movement and polarity. For the Wnt/Ca2+pathway, Wnt signaling via Fz mediates the activation of G-proteins to activate PLC, PKC, and Cdc42 for roles in actin dynamics.
